Curated chemical-gene interactions, Comparative Toxicogenomics Database (part 3 of 3)
Organism: Homo sapiens

- the compound promotes the reaction [Vehicle Emissions affects the expression of NFKBIZ mRNA] (PMID 17655762)
- Particulate Matter promotes the reaction [the compound affects the expression of NFKBIZ mRNA] (PMID 17655762)
- Vehicle Emissions promotes the reaction [the compound affects the expression of NFKBIZ mRNA] (PMID 17655762)
- the compound promotes the reaction [Particulate Matter affects the expression of NQO1 mRNA] (PMID 17655762)
- the compound promotes the reaction [Vehicle Emissions affects the expression of NQO1 mRNA] (PMID 17655762)
- Particulate Matter promotes the reaction [the compound affects the expression of NQO1 mRNA] (PMID 17655762)
- Vehicle Emissions promotes the reaction [the compound affects the expression of NQO1 mRNA] (PMID 17655762)
- the compound promotes the reaction [Particulate Matter affects the expression of OSBP mRNA] (PMID 17655762)
- the compound promotes the reaction [Vehicle Emissions affects the expression of OSBP mRNA] (PMID 17655762)
- Particulate Matter promotes the reaction [the compound affects the expression of OSBP mRNA] (PMID 17655762)
- Vehicle Emissions promotes the reaction [the compound affects the expression of OSBP mRNA] (PMID 17655762)
- the compound promotes the reaction [Particulate Matter affects the expression of PCDH1 mRNA] (PMID 17655762)
- the compound promotes the reaction [Vehicle Emissions affects the expression of PCDH1 mRNA] (PMID 17655762)
- Particulate Matter promotes the reaction [the compound affects the expression of PCDH1 mRNA] (PMID 17655762)
- Vehicle Emissions promotes the reaction [the compound affects the expression of PCDH1 mRNA] (PMID 17655762)
- the compound promotes the reaction [Particulate Matter affects the expression of PDLIM1 mRNA] (PMID 17655762)
- the compound promotes the reaction [Vehicle Emissions affects the expression of PDLIM1 mRNA] (PMID 17655762)
- Particulate Matter promotes the reaction [the compound affects the expression of PDLIM1 mRNA] (PMID 17655762)
- Vehicle Emissions promotes the reaction [the compound affects the expression of PDLIM1 mRNA] (PMID 17655762)
- the compound promotes the reaction [Particulate Matter affects the expression of PFDN6 mRNA] (PMID 17655762)
- the compound promotes the reaction [Vehicle Emissions affects the expression of PFDN6 mRNA] (PMID 17655762)
- Particulate Matter promotes the reaction [the compound affects the expression of PFDN6 mRNA] (PMID 17655762)
- Vehicle Emissions promotes the reaction [the compound affects the expression of PFDN6 mRNA] (PMID 17655762)
- the compound promotes the reaction [Particulate Matter affects the expression of PMAIP1 mRNA] (PMID 17655762)
- the compound promotes the reaction [Vehicle Emissions affects the expression of PMAIP1 mRNA] (PMID 17655762)
- Particulate Matter promotes the reaction [the compound affects the expression of PMAIP1 mRNA] (PMID 17655762)
- Vehicle Emissions promotes the reaction [the compound affects the expression of PMAIP1 mRNA] (PMID 17655762)
- the compound promotes the reaction [Particulate Matter affects the expression of PPP1R15A mRNA] (PMID 17655762)
- the compound promotes the reaction [Vehicle Emissions affects the expression of PPP1R15A mRNA] (PMID 17655762)
- Particulate Matter promotes the reaction [the compound affects the expression of PPP1R15A mRNA] (PMID 17655762)
- Vehicle Emissions promotes the reaction [the compound affects the expression of PPP1R15A mRNA] (PMID 17655762)
- the compound promotes the reaction [Particulate Matter affects the expression of PSMB2 mRNA] (PMID 17655762)
- the compound promotes the reaction [Vehicle Emissions affects the expression of PSMB2 mRNA] (PMID 17655762)
- Particulate Matter promotes the reaction [the compound affects the expression of PSMB2 mRNA] (PMID 17655762)
- Vehicle Emissions promotes the reaction [the compound affects the expression of PSMB2 mRNA] (PMID 17655762)
- the compound promotes the reaction [Particulate Matter affects the expression of PSMB3 mRNA] (PMID 17655762)
- the compound promotes the reaction [Vehicle Emissions affects the expression of PSMB3 mRNA] (PMID 17655762)
- Particulate Matter promotes the reaction [the compound affects the expression of PSMB3 mRNA] (PMID 17655762)
- Vehicle Emissions promotes the reaction [the compound affects the expression of PSMB3 mRNA] (PMID 17655762)
- the compound promotes the reaction [Particulate Matter affects the expression of PSMB4 mRNA] (PMID 17655762)
- the compound promotes the reaction [Vehicle Emissions affects the expression of PSMB4 mRNA] (PMID 17655762)
- Particulate Matter promotes the reaction [the compound affects the expression of PSMB4 mRNA] (PMID 17655762)
- Vehicle Emissions promotes the reaction [the compound affects the expression of PSMB4 mRNA] (PMID 17655762)
- the compound promotes the reaction [Particulate Matter affects the expression of PSMB6 mRNA] (PMID 17655762)
- the compound promotes the reaction [Vehicle Emissions affects the expression of PSMB6 mRNA] (PMID 17655762)
- Particulate Matter promotes the reaction [the compound affects the expression of PSMB6 mRNA] (PMID 17655762)
- Vehicle Emissions promotes the reaction [the compound affects the expression of PSMB6 mRNA] (PMID 17655762)
- the compound promotes the reaction [Particulate Matter affects the expression of PSMB7 mRNA] (PMID 17655762)
- the compound promotes the reaction [Vehicle Emissions affects the expression of PSMB7 mRNA] (PMID 17655762)
- Particulate Matter promotes the reaction [the compound affects the expression of PSMB7 mRNA] (PMID 17655762)
- Vehicle Emissions promotes the reaction [the compound affects the expression of PSMB7 mRNA] (PMID 17655762)
- the compound promotes the reaction [Particulate Matter affects the expression of PSMD14 mRNA] (PMID 17655762)
- the compound promotes the reaction [Vehicle Emissions affects the expression of PSMD14 mRNA] (PMID 17655762)
- Particulate Matter promotes the reaction [the compound affects the expression of PSMD14 mRNA] (PMID 17655762)
- Vehicle Emissions promotes the reaction [the compound affects the expression of PSMD14 mRNA] (PMID 17655762)
- the compound promotes the reaction [Particulate Matter affects the expression of PTGR1 mRNA] (PMID 17655762)
- the compound promotes the reaction [Vehicle Emissions affects the expression of PTGR1 mRNA] (PMID 17655762)
- Particulate Matter promotes the reaction [the compound affects the expression of PTGR1 mRNA] (PMID 17655762)
- Vehicle Emissions promotes the reaction [the compound affects the expression of PTGR1 mRNA] (PMID 17655762)
- the compound promotes the reaction [Particulate Matter affects the expression of PXDN mRNA] (PMID 17655762)
- the compound promotes the reaction [Vehicle Emissions affects the expression of PXDN mRNA] (PMID 17655762)
- Particulate Matter promotes the reaction [the compound affects the expression of PXDN mRNA] (PMID 17655762)
- Vehicle Emissions promotes the reaction [the compound affects the expression of PXDN mRNA] (PMID 17655762)
- the compound promotes the reaction [Particulate Matter affects the expression of RAC1 mRNA] (PMID 17655762)
- the compound promotes the reaction [Vehicle Emissions affects the expression of RAC1 mRNA] (PMID 17655762)
- Particulate Matter promotes the reaction [the compound affects the expression of RAC1 mRNA] (PMID 17655762)
- Vehicle Emissions promotes the reaction [the compound affects the expression of RAC1 mRNA] (PMID 17655762)
- the compound promotes the reaction [Particulate Matter affects the expression of RHOA mRNA] (PMID 17655762)
- the compound promotes the reaction [Vehicle Emissions affects the expression of RHOA mRNA] (PMID 17655762)
- Particulate Matter promotes the reaction [the compound affects the expression of RHOA mRNA] (PMID 17655762)
- Vehicle Emissions promotes the reaction [the compound affects the expression of RHOA mRNA] (PMID 17655762)
- the compound promotes the reaction [Particulate Matter affects the expression of RND3 mRNA] (PMID 17655762)
- the compound promotes the reaction [Vehicle Emissions affects the expression of RND3 mRNA] (PMID 17655762)
- Particulate Matter promotes the reaction [the compound affects the expression of RND3 mRNA] (PMID 17655762)
- Vehicle Emissions promotes the reaction [the compound affects the expression of RND3 mRNA] (PMID 17655762)
- the compound promotes the reaction [Particulate Matter affects the expression of RTN4 mRNA] (PMID 17655762)
- the compound promotes the reaction [Vehicle Emissions affects the expression of RTN4 mRNA] (PMID 17655762)
- Particulate Matter promotes the reaction [the compound affects the expression of RTN4 mRNA] (PMID 17655762)
- Vehicle Emissions promotes the reaction [the compound affects the expression of RTN4 mRNA] (PMID 17655762)
- the compound promotes the reaction [Particulate Matter affects the expression of SELS mRNA] (PMID 17655762)
- the compound promotes the reaction [Vehicle Emissions affects the expression of SELS mRNA] (PMID 17655762)
- Particulate Matter promotes the reaction [the compound affects the expression of SELS mRNA] (PMID 17655762)
- Vehicle Emissions promotes the reaction [the compound affects the expression of SELS mRNA] (PMID 17655762)
- the compound promotes the reaction [Particulate Matter affects the expression of SH3GLB1 mRNA] (PMID 17655762)
- the compound promotes the reaction [Vehicle Emissions affects the expression of SH3GLB1 mRNA] (PMID 17655762)
- Particulate Matter promotes the reaction [the compound affects the expression of SH3GLB1 mRNA] (PMID 17655762)
- Vehicle Emissions promotes the reaction [the compound affects the expression of SH3GLB1 mRNA] (PMID 17655762)
- the compound promotes the reaction [Particulate Matter affects the expression of SIL1 mRNA] (PMID 17655762)
- the compound promotes the reaction [Vehicle Emissions affects the expression of SIL1 mRNA] (PMID 17655762)
- Particulate Matter promotes the reaction [the compound affects the expression of SIL1 mRNA] (PMID 17655762)
- Vehicle Emissions promotes the reaction [the compound affects the expression of SIL1 mRNA] (PMID 17655762)
- the compound promotes the reaction [Particulate Matter affects the expression of SIRPA mRNA] (PMID 17655762)
- the compound promotes the reaction [Vehicle Emissions affects the expression of SIRPA mRNA] (PMID 17655762)
- Particulate Matter promotes the reaction [the compound affects the expression of SIRPA mRNA] (PMID 17655762)
- Vehicle Emissions promotes the reaction [the compound affects the expression of SIRPA mRNA] (PMID 17655762)
- the compound promotes the reaction [Particulate Matter affects the expression of SOD1 mRNA] (PMID 17655762)
- the compound promotes the reaction [Vehicle Emissions affects the expression of SOD1 mRNA] (PMID 17655762)
- Particulate Matter promotes the reaction [the compound affects the expression of SOD1 mRNA] (PMID 17655762)
- Vehicle Emissions promotes the reaction [the compound affects the expression of SOD1 mRNA] (PMID 17655762)
- the compound promotes the reaction [Particulate Matter affects the expression of SPHK1 mRNA] (PMID 17655762)
- the compound promotes the reaction [Vehicle Emissions affects the expression of SPHK1 mRNA] (PMID 17655762)
- Particulate Matter promotes the reaction [the compound affects the expression of SPHK1 mRNA] (PMID 17655762)
- Vehicle Emissions promotes the reaction [the compound affects the expression of SPHK1 mRNA] (PMID 17655762)
- the compound promotes the reaction [Particulate Matter affects the expression of SQSTM1 mRNA] (PMID 17655762)
- the compound promotes the reaction [Vehicle Emissions affects the expression of SQSTM1 mRNA] (PMID 17655762)
- Particulate Matter promotes the reaction [the compound affects the expression of SQSTM1 mRNA] (PMID 17655762)
- Vehicle Emissions promotes the reaction [the compound affects the expression of SQSTM1 mRNA] (PMID 17655762)
- the compound promotes the reaction [Particulate Matter affects the expression of TAX1BP1 mRNA] (PMID 17655762)
- the compound promotes the reaction [Vehicle Emissions affects the expression of TAX1BP1 mRNA] (PMID 17655762)
- Particulate Matter promotes the reaction [the compound affects the expression of TAX1BP1 mRNA] (PMID 17655762)
- Vehicle Emissions promotes the reaction [the compound affects the expression of TAX1BP1 mRNA] (PMID 17655762)
- the compound promotes the reaction [Particulate Matter affects the expression of TCP1 mRNA] (PMID 17655762)
- the compound promotes the reaction [Vehicle Emissions affects the expression of TCP1 mRNA] (PMID 17655762)
- Particulate Matter promotes the reaction [the compound affects the expression of TCP1 mRNA] (PMID 17655762)
- Vehicle Emissions promotes the reaction [the compound affects the expression of TCP1 mRNA] (PMID 17655762)
- the compound promotes the reaction [Particulate Matter affects the expression of TNFRSF10B mRNA] (PMID 17655762)
- the compound promotes the reaction [Vehicle Emissions affects the expression of TNFRSF10B mRNA] (PMID 17655762)
- Particulate Matter promotes the reaction [the compound affects the expression of TNFRSF10B mRNA] (PMID 17655762)
- Vehicle Emissions promotes the reaction [the compound affects the expression of TNFRSF10B mRNA] (PMID 17655762)
- the compound promotes the reaction [Particulate Matter affects the expression of TP53BP2 mRNA] (PMID 17655762)
- the compound promotes the reaction [Vehicle Emissions affects the expression of TP53BP2 mRNA] (PMID 17655762)
- Particulate Matter promotes the reaction [the compound affects the expression of TP53BP2 mRNA] (PMID 17655762)
- Vehicle Emissions promotes the reaction [the compound affects the expression of TP53BP2 mRNA] (PMID 17655762)
- the compound promotes the reaction [Particulate Matter affects the expression of TPP1 mRNA] (PMID 17655762)
- the compound promotes the reaction [Vehicle Emissions affects the expression of TPP1 mRNA] (PMID 17655762)
- Particulate Matter promotes the reaction [the compound affects the expression of TPP1 mRNA] (PMID 17655762)
- Vehicle Emissions promotes the reaction [the compound affects the expression of TPP1 mRNA] (PMID 17655762)
- the compound promotes the reaction [Particulate Matter affects the expression of TPST1 mRNA] (PMID 17655762)
- the compound promotes the reaction [Vehicle Emissions affects the expression of TPST1 mRNA] (PMID 17655762)
- Particulate Matter promotes the reaction [the compound affects the expression of TPST1 mRNA] (PMID 17655762)
- Vehicle Emissions promotes the reaction [the compound affects the expression of TPST1 mRNA] (PMID 17655762)
- the compound promotes the reaction [Particulate Matter affects the expression of TRIB3 mRNA] (PMID 17655762)
- the compound promotes the reaction [Vehicle Emissions affects the expression of TRIB3 mRNA] (PMID 17655762)
- Particulate Matter promotes the reaction [the compound affects the expression of TRIB3 mRNA] (PMID 17655762)
- Vehicle Emissions promotes the reaction [the compound affects the expression of TRIB3 mRNA] (PMID 17655762)
- the compound promotes the reaction [Particulate Matter affects the expression of TSC22D3 mRNA] (PMID 17655762)
- the compound promotes the reaction [Vehicle Emissions affects the expression of TSC22D3 mRNA] (PMID 17655762)
- Particulate Matter promotes the reaction [the compound affects the expression of TSC22D3 mRNA] (PMID 17655762)
- Vehicle Emissions promotes the reaction [the compound affects the expression of TSC22D3 mRNA] (PMID 17655762)
- the compound promotes the reaction [Particulate Matter affects the expression of TSG101 mRNA] (PMID 17655762)
- the compound promotes the reaction [Vehicle Emissions affects the expression of TSG101 mRNA] (PMID 17655762)
- Particulate Matter promotes the reaction [the compound affects the expression of TSG101 mRNA] (PMID 17655762)
- Vehicle Emissions promotes the reaction [the compound affects the expression of TSG101 mRNA] (PMID 17655762)
- the compound promotes the reaction [Particulate Matter affects the expression of UBAP1 mRNA] (PMID 17655762)
- the compound promotes the reaction [Vehicle Emissions affects the expression of UBAP1 mRNA] (PMID 17655762)
- Particulate Matter promotes the reaction [the compound affects the expression of UBAP1 mRNA] (PMID 17655762)
- Vehicle Emissions promotes the reaction [the compound affects the expression of UBAP1 mRNA] (PMID 17655762)
- the compound promotes the reaction [Particulate Matter affects the expression of UBE2L3 mRNA] (PMID 17655762)
- the compound promotes the reaction [Vehicle Emissions affects the expression of UBE2L3 mRNA] (PMID 17655762)
- Particulate Matter promotes the reaction [the compound affects the expression of UBE2L3 mRNA] (PMID 17655762)
- Vehicle Emissions promotes the reaction [the compound affects the expression of UBE2L3 mRNA] (PMID 17655762)
- the compound promotes the reaction [Particulate Matter affects the expression of UBR4 mRNA] (PMID 17655762)
- the compound promotes the reaction [Vehicle Emissions affects the expression of UBR4 mRNA] (PMID 17655762)
- Particulate Matter promotes the reaction [the compound affects the expression of UBR4 mRNA] (PMID 17655762)
- Vehicle Emissions promotes the reaction [the compound affects the expression of UBR4 mRNA] (PMID 17655762)
- the compound promotes the reaction [Particulate Matter affects the expression of ULBP2 mRNA] (PMID 17655762)
- the compound promotes the reaction [Vehicle Emissions affects the expression of ULBP2 mRNA] (PMID 17655762)
- Particulate Matter promotes the reaction [the compound affects the expression of ULBP2 mRNA] (PMID 17655762)
- Vehicle Emissions promotes the reaction [the compound affects the expression of ULBP2 mRNA] (PMID 17655762)
- the compound promotes the reaction [Particulate Matter affects the expression of UPF2 mRNA] (PMID 17655762)
- the compound promotes the reaction [Vehicle Emissions affects the expression of UPF2 mRNA] (PMID 17655762)
- Particulate Matter promotes the reaction [the compound affects the expression of UPF2 mRNA] (PMID 17655762)
- Vehicle Emissions promotes the reaction [the compound affects the expression of UPF2 mRNA] (PMID 17655762)
- the compound promotes the reaction [Particulate Matter affects the expression of USP1 mRNA] (PMID 17655762)
- the compound promotes the reaction [Vehicle Emissions affects the expression of USP1 mRNA] (PMID 17655762)
- Particulate Matter promotes the reaction [the compound affects the expression of USP1 mRNA] (PMID 17655762)
- Vehicle Emissions promotes the reaction [the compound affects the expression of USP1 mRNA] (PMID 17655762)
- the compound promotes the reaction [Particulate Matter affects the expression of USP14 mRNA] (PMID 17655762)
- the compound promotes the reaction [Vehicle Emissions affects the expression of USP14 mRNA] (PMID 17655762)
- Particulate Matter promotes the reaction [the compound affects the expression of USP14 mRNA] (PMID 17655762)
- Vehicle Emissions promotes the reaction [the compound affects the expression of USP14 mRNA] (PMID 17655762)
- the compound promotes the reaction [Particulate Matter affects the expression of USP22 mRNA] (PMID 17655762)
- the compound promotes the reaction [Vehicle Emissions affects the expression of USP22 mRNA] (PMID 17655762)
- Particulate Matter promotes the reaction [the compound affects the expression of USP22 mRNA] (PMID 17655762)
- Vehicle Emissions promotes the reaction [the compound affects the expression of USP22 mRNA] (PMID 17655762)
- the compound promotes the reaction [Particulate Matter affects the expression of USPL1 mRNA] (PMID 17655762)
- the compound promotes the reaction [Vehicle Emissions affects the expression of USPL1 mRNA] (PMID 17655762)
- Particulate Matter promotes the reaction [the compound affects the expression of USPL1 mRNA] (PMID 17655762)
- Vehicle Emissions promotes the reaction [the compound affects the expression of USPL1 mRNA] (PMID 17655762)
- the compound promotes the reaction [Particulate Matter affects the expression of XBP1 mRNA] (PMID 17655762)
- the compound promotes the reaction [Vehicle Emissions affects the expression of XBP1 mRNA] (PMID 17655762)
- Particulate Matter promotes the reaction [the compound affects the expression of XBP1 mRNA] (PMID 17655762)
- Vehicle Emissions promotes the reaction [the compound affects the expression of XBP1 mRNA] (PMID 17655762)
- the compound promotes the reaction [Particulate Matter affects the expression of YARS1 mRNA] (PMID 17655762)
- the compound promotes the reaction [Vehicle Emissions affects the expression of YARS1 mRNA] (PMID 17655762)
- Particulate Matter promotes the reaction [the compound affects the expression of YARS1 mRNA] (PMID 17655762)
- Vehicle Emissions promotes the reaction [the compound affects the expression of YARS1 mRNA] (PMID 17655762)

Effects on cell and tissue processes:
- the compound results in increased reactive oxygen species metabolic process, in Aorta, Endothelial Cells (PMID 17655762)
- the compound inhibits the reaction [1,2-dipalmitoyl-3-phosphatidylethanolamine analog results in increased tube formation], in Human Umbilical Vein Endothelial Cells (PMID 25380349)

Compound: oxidized-L-alpha-1-palmitoyl-2-arachidonoyl-sn-glycero-3-phosphorylcholine (MeSH C472349)
